# Slc15a2 (solute carrier family 15 (H+/peptide transporter), member 2)

Organism: Mus musculus
Source: PhosphoSitePlus regulatory sites

Modified sites with a known effect (1):
- K139 sumoylation: AIPILGGkMLHTILS | function: intracellular localization | note: localized to the apical membrane of DCT cells | PMID 34881291

Protein type: Membrane protein, integral; Membrane protein, multi-pass; Transporter; Transporter, SLC family
UniProt: Q9ES07
